# urate oxidase
KEGG ortholog K00365
Symbol: uaZ
EC: 1.7.3.3

Reactions catalysed
Urate + Oxygen + H2O <=> 5-Hydroxyisourate + Hydrogen peroxide (R02106)
1,3,7-Trimethyluric acid + Oxygen + 2 H2O <=> 3,6,8-Trimethylallantoin + CO2 + Hydrogen peroxide (R07981)

Pathways
Purine metabolism (map00230)
Caffeine metabolism (map00232)
Metabolic pathways (map01100)
Microbial metabolism in diverse environments (map01120)

Modules
Purine degradation, xanthine => urea (M00546)

Functional classification
Enzymes > 1. Oxidoreductases > 1.7  Acting on other nitrogenous compounds as donors > 1.7.3  With oxygen as acceptor > 1.7.3.3  factor-independent urate hydroxylase

Genes in model organisms
Mus musculus (house mouse): Uox
Drosophila melanogaster (fruit fly): Uro
Arabidopsis thaliana (thale cress): AT2G26230
Rattus norvegicus (rat): Uox
Danio rerio (zebrafish): uox
Schizosaccharomyces pombe (fission yeast): uro1
Oryza sativa japonica (Japanese rice): 4324793

Cross-references
GO: 0004846

References
Colloc'h N et al. Crystal structure of the protein drug urate oxidase-inhibitor complex at 2.05 A resolution. Nat Struct Biol 4:947-52 (1997) PMID:9360612
